EC 5.5.1.29: (+)-kolavenyl diphosphate synthase (BRENDA)

Protein:
- Haur_2145 (A9AWD5); Herpetosiphon aurantiacus, Herpetosiphon aurantiacus DSM 785 [Nakano 2015]

Natural substrates and products:
- geranylgeranyl diphosphate -> (+)-kolavenyl diphosphate; Herpetosiphon aurantiacus, Herpetosiphon aurantiacus DSM 785 [Nakano 2015]

Substrates and products:
- no substrate: farnesyl diphosphate; Herpetosiphon aurantiacus, Herpetosiphon aurantiacus DSM 785 [Nakano 2015]

Metals and ions:
- Mg2+ (required); Herpetosiphon aurantiacus [Nakano 2015]

Function:
- physiological function (enzyme is a class II diterpene cyclase responsible for the conversion of geranylgeranyl diphosphate into kolavenyl diphosphate. Subsequently, gene product Haur_2146, homologous to Rv3378c, synthesizes (+)-kolavelool through the nucleophilic addition of a water molecule to the incipient cation formed after the diphosphate moiety is released); Herpetosiphon aurantiacus [Nakano 2015]

Cloning:
- expression in Escherichia coli; Herpetosiphon aurantiacus [Nakano 2015]

Names used:
- Haur_2145; Herpetosiphon aurantiacus [Nakano 2015]

References:
[Nakano 2015] Nakano, C.; Oshima, M.; Kurashima, N.; Hoshino, T. Identification of a new diterpene biosynthetic gene cluster that produces O-methylkolavelool in Herpetosiphon aurantiacus (2015), ChemBioChem, 16, 772-781 .